C2-AS1 (Homo sapiens): relations recorded in Comparative Toxicogenomics Database

C2-AS1 is affected by aristolochic acid A [PMID 33212167].